Organism: Bacillus subtilis 168
Source: DBTBS 4.1

Genes
Genes Synonyms Direction Genome position Function COG ID
yxkF
- 3985351..3986244 COG2508TQ
msmX yxkG - 3984133..3985230 COG3839G

Operon evidence: Northern blotting (2.3 kb transcript)
Reference: Yoshida K, et al. (2000), BSORF
Comments: An internal promoter in front of msmX leads to a 1.3 kb transcript.

Promoters

Binding factor Regulation Location Absolute position Binding seq.(cis-element) Experimental evidence
CcpA Negative ND 3985246..3985268 TATAAGAAAGCGTTTACAATAAC Miwa Y, et al. (2000): RG

Terminator

Terminator sequence Absolute position Position from stop codon Free energy [kcal/mol] Downstream of
AAAAACCGGACATGGAGACATGTCCGGTTTTTTGCTATTGAA
     >>>>>>>>>    <<<<<<<<<
3984100..3984121
12..33
-19.7
msmX

Regulated operon: yxkF-msmX
